MNXR123378: reaction in the MetaNetX namespace

Reaction: CTP + 2 hydroxyl + 4 H(+) = 5-hydroxy-CTP + H2O
Mass and charge balanced.

The same reaction in each source database:
- MetaCyc RXN0-7080: CTP + 2 hydroxyl radical => 5-hydroxy-CTP + H2O
